Candidate Homo sapiens genes, from OCR of the figure and alias matching: TYRP1, MYLIP, IDO1, TDO2, AHR

Caption: Newly identified IL4I1 which is induced by immune checkpoint blockade (ICB) mediates AHR signature genes through I3P-KynA/I3A metabolic pathway parallel to IDO1 and/or TDO2-driven AHR signaling. On one hand, IL4I1 can promote cancer cell motility and metastasis, on the other hand, it also inhibits T-cell proliferation and recruits suppressive immune cells
Paper: IL4I1-driven AHR signature: a new avenue for cancer therapy. Zuli Wang, et al. Signal Transduct Target Ther. 2021;6:118. PMC7946875, F1
Pathway figure: Newly identified IL4I1 which is induced by immune checkpoint blockade (ICB) mediates AHR signature genes through I3P-KynA/I3A metabolic pathway parallel to IDO1 and/or TDO2-driven AHR signaling
